MNXR183090: reaction in the MetaNetX namespace

Reaction: GDP + (Gal)2(GalNAc)1(Glc)1(GlcNAc)1(LFuc)2(Cer)1 = GDP-L-fucose + Type IA glycolipid
Not balanced or not checked.
Compounds:
- GDP (MNXM1103285; chebi:58189), C10H12N5O11P2, charge -3, SMILES NC1=NC2=C(N=CN2[C@@H]2O[C@H](COP(=O)([O-])OP(=O)([O-])[O-])[C@@H](O)[C@H]2O)C(=O)N1
- (Gal)2(GalNAc)1(Glc)1(GlcNAc)1(LFuc)2(Cer)1 (MNXM735638; seedM:cpd21534)
- GDP-L-fucose (MNXM1106004; seedM:cpd00272), C16H23N5O15P2, charge -2, SMILES C[C@@H]1O[C@@H](OP(=O)([O-])OP(=O)([O-])OC[C@H]2O[C@@H](N3C=NC4=C3N=C(N)NC4=O)[C@H](O)[C@@H]2O)[C@@H](O)[C@H](O)[C@@H]1O
- Type IA glycolipid (MNXM41055; biggM:acgalfucgalacglcgalgluside_hs), C59H102N3O32*, charge 0, SMILES [*]C(=O)N[C@@H](CO[C@@H]1O[C@H](CO)[C@@H](O[C@@H]2O[C@H](CO)[C@H](O)[C@H](O[C@@H]3O[C@H](CO)[C@@H](O)[C@H](O[C@@H]4O[C@H](CO)[C@H](O)[C@H](O[C@H]5O[C@H](CO)[C@H](O)[C@H](O)[C@H]5NC(C)=O)[C@H]4O[C@@H]4O[C@@H](C)[C@@H](O)[C@@H](O)[C@@H]4O)[C@H]3NC(C)=O)[C@H]2O)[C@H](O)[C@H]1O)[C@H](O)/C=C/CCCCCCCCCCCCC

The same reaction in each source database:
- ModelSEED rxn39626: GDP-L-fucose + Type IA glycolipid = GDP + (Gal)2(GalNAc)1(Glc)1(GlcNAc)1(LFuc)2(Cer)1
